Altronate hydrolase (uxaA, b3091, UniProt P42604); also called Altronic acid hydratase

Organism: Escherichia coli K-12 MG1655
EC: 4.2.1.7
General function: Involved in hydro-lyase activity
Specific function: D-altronate = 2-dehydro-3-deoxy-D-gluconate + H(2)O

Pathways:
hexuronide and hexuronate degradation (PW000834); Metabolic pathways (eco01100); Pentose and glucuronate interconversions (ec00040)

Metabolites:
D-altronate; 2-Keto-3-deoxy-D-gluconic acid; D-Altronate; Water

Gene Ontology:
Function: carbon-oxygen lyase activity; catalytic activity; hydro-lyase activity; lyase activity

References:
PMID 9278503, PMID 3038546, PMID 16738553